EEED8.2, Protein EEED8.2 (Caenorhabditis elegans)

Lipid-related gene in the LIPID MAPS Proteome Database (LMP008126). Gene ID 173923. UniProt Q09529.

Synonyms: CELE_EEED8.2
Alternate names: Protein EEED8.2
Similarity: Belongs to the calycin superfamily. Fatty-acid binding protein (FABP) family. {ECO:0000305}.
GO function: lipid binding (IEA); transporter activity (IEA)
Domains: Calycin; Calycin-like; Cytosolic fatty-acid binding